Bordbar2011_TissueSpecific-Myocyte_MetablicNetwork (BioModels MODEL1111070002): Fatty Acid Synthesis
Organism: Homo sapiens
1 reaction and 10 genes.

1. fatty-acid--CoA ligase (docosahexaenoate, C22:6 n-3)
   ATP + Coenzyme A + docosahexaenoate (C22:6, n-3) ⇌ AMP + docosahexaenoyl-CoA (C22:6CoA, n-3) + Diphosphate  (cytoplasm)
   Genes: NM_001995.2 or NM_004457.3 or NM_203372.1 or NM_004458.1 or NM_022977.1 or NM_203379.1 or NM_203380.1 or NM_016234.3 or NM_001009185.1 or NM_015256.2